MNXR187660: reaction in the MetaNetX namespace

Reaction: Oxidized-flavodoxins + O-(S-7-oxoheptanoylpantetheine-4'-phosphoryl)serine residue + n-Alkanals + 2 H2O = Reduced-flavodoxins + O2 + 7-8-Dihydroxyacyl-acyl-carrier-proteins
Not balanced or not checked.

The same reaction in each source database:
- ModelSEED rxn47825: O2 + Reduced-flavodoxins + 7-8-Dihydroxyacyl-acyl-carrier-proteins = 2 H2O + Oxidized-flavodoxins + n-Alkanals + 7-Oxoheptanoyl-ACPs
